GDP-4-amino-4,6-dideoxy-alpha-D-mannose:2-oxoglutarate aminotransferase
KEGG reaction R10460

[Equation]
GDP-4-amino-4,6-dideoxy-alpha-D-mannose + 2-Oxoglutarate <=> GDP-4-dehydro-6-deoxy-D-mannose + L-Glutamate

[Compounds]
* L-Glutamate (C00025, C5H9NO4)
* 2-Oxoglutarate (C00026, C5H6O5)
* GDP-4-dehydro-6-deoxy-D-mannose (C01222, C16H23N5O15P2)
* GDP-4-amino-4,6-dideoxy-alpha-D-mannose (C20638, C16H26N6O14P2)

[Substrate-product pairs]
* L-Glutamate / 2-Oxoglutarate (RC00006)
* GDP-4-dehydro-6-deoxy-D-mannose / GDP-4-amino-4,6-dideoxy-alpha-D-mannose (RC00781)

[Pathways]
* Biosynthesis of various nucleotide sugars (map00541)
* Metabolic pathways (map01100)
* Biosynthesis of nucleotide sugars (map01250)

[Modules]
* GDP-D-Rha4N biosynthesis, Fru-6P => GDP-D-Rha4N (M01006)
* GDP-D-Rha4NAc biosynthesis, GDP-Man => GDP-D-Rha4N => GDP-D-Rha4NAc (M01020)
* GDP-D-Rha4NFormyl biosynthesis, GDP-Man => GDP-D-Rha4N => GDP-D-Rha4NFormyl (M01034)

[Enzymes]
* GDP-perosamine synthase (EC 2.6.1.102)

[Orthologs]
* perosamine synthetase (per, rfbE, K13010)
